MCT1, [acyl-carrier-protein] S-malonyltransferase (Saccharomyces cerevisiae S288c)
============================================================

Lipid-related gene in the LIPID MAPS Proteome Database (LMP007226). Gene ID 854396. UniProt Q12283.

Synonyms: -
EC Number: 2.3.1.39
Catalytic Activity: Malonyl-CoA + an [acyl-carrier-protein] = CoA + a malonyl-[acyl-carrier-protein].
Function: Involved in biosynthesis of fatty acids in mitochondria
Function: Involved in biosynthesis of fatty acids in mitochondria. {ECO:0000250}.
Pathway: Lipid metabolism; fatty acid biosynthesis.
Similarity: Belongs to the FabD family
Similarity: Belongs to the FabD family. {ECO:0000305}.
Subcellular Location: Mitochondrion .
Subcellular Location: Mitochondrion {ECO:0000269 PubMed:14562095}.
KEGG pathways: Fatty acid biosynthesis; Fatty acid biosynthesis, initiation; Fatty acid metabolism; Metabolic pathways
BioCyc pathways: octanoyl-ACP biosynthesis (mitochondria); octanoyl-ACP biosynthesis (mitochondria, yeast)
GO function: [acyl-carrier-protein] S-malonyltransferase activity (IMP)
GO process: aerobic respiration (IMP); fatty acid biosynthetic process (IEA); fatty acid metabolic process (IMP)
GO component: mitochondrion (IMP)
Domains: Acyl transferase domain; Acyl transferase/acyl hydrolase/lysophospholipase